Instructive regulation of PtdIns 4-OH kinase by Sec14 and TGN/endosomal membrane trafficking
Phosphatidylinositol Transfer Proteins and Instructive Regulation of Lipid Kinase Biology. Aby Grabon, et al. Biochim Biophys Acta. ;1851(6):724-735. PMC5221696, F4

Instructive regulation of PtdIns 4-OH kinase by Sec14 and TGN/endosomal membrane trafficking. A model is drawn where Sec14 interfaces PtdCho metabolism (and consumption of the pro-secretory lipid DAG) with the amplitude of PtdIns4P pro-secretory signaling in the yeast TGN/endosomal membrane trafficking pathway. Sec14 serves as a sensor for flux through the CDP-choline pathway for PtdCho biosynthesis and, via PtdCho binding and activation of heterotypic exchange cycles, stimulates activity of the Pik1 PtdIns 4-OH kinase to produce PtdIns4P in response to CDP-choline pathway activity. Cellular activities whose loss of function result in ‘bypass Sec14’ are highlighted in red (see text).
